Acrylonitrile
Homo sapiens, Comparative Toxicogenomics Database, MeSH D000181

Acrylonitrile results in increased expression of protein:
- CASP12, CDKN1A, CDKN1B, DDIT3, TP53 (PMID 33132245)
- CCND1, CCNE1, CDH2, SNAI2 (PMID 30236600)
- BAX (PMID 16173056)
- HMOX1 (PMID 14644359)

Acrylonitrile results in decreased expression of protein:
- CDH1, CDKN1A, CDKN1B, OCLN (PMID 30236600)
- BCL2, FOS, JUN (PMID 16173056)
- BCL2L1, CCND1, CCNE1 (PMID 33132245)

Acrylonitrile results in decreased expression of mRNA:
- CCL2, CXCR4, S100A8 (PMID 16173056)

Acrylonitrile results in increased activity of protein:
- CASP3 (PMID 20981856)
- NQO1 (PMID 9029048)

Acrylonitrile results in increased phosphorylation of protein:
- MAPK1, MAPK3 (PMID 17080406)

Acrylonitrile results in increased expression of protein modified form:
- EIF2S1 (PMID 33132245)

Acrylonitrile results in increased expression of mRNA:
- NQO1 (PMID 9029048)

Acrylonitrile results in increased cleavage of protein:
- PARP1 (PMID 20981856)

Interactions in context:
- [[Volatile Organic Compounds results in increased abundance of Acrylonitrile] which results in increased abundance of N-acetyl-S-(2-cyanoethyl)cysteine] which results in increased expression of ALPL protein (PMID 34668566)
- Acetylcysteine inhibits the reaction [Acrylonitrile results in increased expression of BAX protein] (PMID 20981856)
- Acetylcysteine inhibits the reaction [Acrylonitrile results in increased activity of CASP3 protein] (PMID 20981856)
- CYP2E1 protein results in increased oxidation of Acrylonitrile (PMID 1664256)
- 2-(2-amino-3-methoxyphenyl)-4H-1-benzopyran-4-one inhibits the reaction [Acrylonitrile results in increased phosphorylation of MAPK1 protein] (PMID 17080406)
- bisindolylmaleimide I inhibits the reaction [Acrylonitrile results in increased phosphorylation of MAPK1 protein] (PMID 17080406)
- rottlerin inhibits the reaction [Acrylonitrile results in increased phosphorylation of MAPK1 protein] (PMID 17080406)
- Tetradecanoylphorbol Acetate inhibits the reaction [Acrylonitrile results in increased phosphorylation of MAPK1 protein] (PMID 17080406)
- U 0126 inhibits the reaction [Acrylonitrile results in increased phosphorylation of MAPK1 protein] (PMID 17080406)
- 2-(2-amino-3-methoxyphenyl)-4H-1-benzopyran-4-one inhibits the reaction [Acrylonitrile results in increased phosphorylation of MAPK3 protein] (PMID 17080406)
- bisindolylmaleimide I inhibits the reaction [Acrylonitrile results in increased phosphorylation of MAPK3 protein] (PMID 17080406)
- rottlerin inhibits the reaction [Acrylonitrile results in increased phosphorylation of MAPK3 protein] (PMID 17080406)
- Tetradecanoylphorbol Acetate inhibits the reaction [Acrylonitrile results in increased phosphorylation of MAPK3 protein] (PMID 17080406)
- U 0126 inhibits the reaction [Acrylonitrile results in increased phosphorylation of MAPK3 protein] (PMID 17080406)
- Acetylcysteine inhibits the reaction [Acrylonitrile results in increased cleavage of PARP1 protein] (PMID 20981856)

Effects on cell and tissue processes:
- Acrylonitrile results in increased apoptotic chromosome condensation, in Neural Stem Cells, Cell Line, Tumor (PMID 20981856)
- Acrylonitrile results in increased cell migration, in Endometrium, Cell Line, Tumor (PMID 30236600)
- Acrylonitrile affects cell population proliferation, in Endometrium, Cell Line, Tumor (PMID 30236600)
- Acrylonitrile results in increased negative regulation of cell population proliferation, in Trophoblasts, Cell Line, Tumor (PMID 33132245)
- Acrylonitrile results in increased positive regulation of apoptotic process, in Trophoblasts, Cell Line, Tumor (PMID 33132245)
- Acrylonitrile results in increased positive regulation of reactive oxygen species biosynthetic process, in Trophoblasts, Cell Line, Tumor (PMID 33132245)
- Acrylonitrile results in increased reactive oxygen species biosynthetic process, in Endometrium, Cell Line, Tumor (PMID 30236600)
- Acrylonitrile results in increased regulation of cell cycle, in Trophoblasts, Cell Line, Tumor (PMID 33132245)
